Possible Homo sapiens genes, matched automatically to the figure's text: AIMP2, GATA4, FEZF2, TNF, CFTR, CXCL8, PRKAR1A, PRKAR1B, PRKAR2A, PRKAR2B, PRKACA, PRKACB, PRKACG, SGSM3, CRK, MAPK14, MAPK1, GRAP2, AHSA1, POLDIP2, MAPK11, MAPK12, MAPK13, IFNA17, ATP8A2, MAPK8, MAPK9, MAPK10, NFKB1, STK39, ATP1A1, ATP1A2, ATP1A3, ATP1A4, ATP1B1, ATP1B2, ATP1B3, ATP1B4

Caption: (A) Proposed model of organization of small airways. In lung epithelium, independent groups of cells simultaneously secrete and absorb to maintain fluid homeostasis. Under normal conditions, cells located in the pleats secrete fluid (blue) and cells located around the folds concurrently absorb secreted fluid (red). In lung injury, fluid transport in absorptive areas may be blocked while fluid secretion stays intact or increases. (B) Simplified, hypothetical concept of differential cytokine-dependent regulation of ion transporter in absorptive (red) and secretory (blue) areas in inflammatory lung disease. In apsorptive areas, AFC is impaired presumably through cytokine-mediated inhibition of CFTR and epithelial Na+ channel (ENaC). Proinflammatory cytokines [tumor necrosis factor-α (TNF-α), transforming growth factor-β (TGF-β), interleukin1β (IL-1β)] bind to their receptor inducing intracellular signaling cascades of MAP-kinases, JNK, p38, which prevent expression of ENaC. IL-8 blocks CFTR expression and activation by inhibition of cAMP/PKA pathway. In secretory areas, fluid secretion is stimulated by cytokines. Receptor binding of IL-1β, TNF-α, and TGF-β induces intracellular signaling pathways leading to activation and expression of CFTR and NKCC1.
Paper: Cytokine-Regulation of Na+-K+-Cl− Cotransporter 1 and Cystic Fibrosis Transmembrane Conductance Regulator—Potential Role in Pulmonary Inflammation and Edema Formation. Sarah Weidenfeld, et al. Front Immunol. 2017;8:393. PMC5383711, F2
Pathway figure: Proposed model of organization of small airways
